# Hirsutine
KEGG compound C16972

Properties
Formula: C22H28N2O3
Exact mass: 368.2100
Mol weight: 368.47

Cross-references
CAS: 7729-23-9
PubChem: 96023458
KNApSAcK: C00025175
NIKKAJI: J146.159A
